A KEGG module

Reaction steps
1) Chorismate => Prephenate. Chorismate <=> Prephenate (R01715, EC 5.4.99.5); catalysed by chorismate mutase (K01850), chorismate mutase (tyrA1, K04092), chorismate mutase / prephenate dehydratase (pheA, K14170). Genes: budding yeast ARO7; Arabidopsis CM3, CM1, CM2; E. coli pheA.
2) Prephenate => L-Arogenate. Oxaloacetate + L-Arogenate <=> L-Aspartate + Prephenate (R01731, EC 2.6.1.57, 2.6.1.78); catalysed by aromatic-amino-acid transaminase (tyrB, K00832), bifunctional aspartate aminotransferase and glutamate/aspartate-prephenate aminotransferase (PAT, AAT, K15849). Genes: Arabidopsis AAT; E. coli tyrB.
3) L-Arogenate => L-Tyrosine. L-Arogenate + NAD+ <=> L-Tyrosine + CO2 + NADH + H+ (R00732, EC 1.3.1.43, 1.3.1.79); catalysed by cyclohexadieny/prephenate dehydrogenase (tyrC, K00220), cyclohexadieny/prephenate dehydrogenase / 3-phosphoshikimate 1-carboxyvinyltransferase (K24018). Alternatively: L-Arogenate + NADP+ <=> L-Tyrosine + CO2 + NADPH + H+ (R00733, EC 1.3.1.78, 1.3.1.79); catalysed by arogenate dehydrogenase (NADP+), plant (TYRAAT, K15227). Genes: Arabidopsis AT1G15710, AT5G34930.

Required orthologs, block by block
1) chorismate mutase (K01850) or chorismate mutase (tyrA1, K04092) or chorismate mutase / prephenate dehydratase (pheA, K14170)
2) aromatic-amino-acid transaminase (tyrB, K00832) or bifunctional aspartate aminotransferase and glutamate/aspartate-prephenate aminotransferase (PAT, AAT, K15849)
3) cyclohexadieny/prephenate dehydrogenase (tyrC, K00220) or cyclohexadieny/prephenate dehydrogenase / 3-phosphoshikimate 1-carboxyvinyltransferase (K24018) or arogenate dehydrogenase (NADP+), plant (TYRAAT, K15227)

Logical definition
(K01850,K04092,K14170) (K00832,K15849) (K00220,K24018,K15227)

Name of this module: Tyrosine biosynthesis, chorismate => arogenate => tyrosine
KEGG module M00040
Class: Pathway modules > Amino acid metabolism > Aromatic amino acid metabolism

Pathways
  Phenylalanine, tyrosine and tryptophan biosynthesis (map00400)
  Metabolic pathways (map01100)
  Biosynthesis of secondary metabolites (map01110)
  Biosynthesis of amino acids (map01230)

References
  Maeda H and Dudareva N. The shikimate pathway and aromatic amino Acid biosynthesis in plants. Annu Rev Plant Biol 63:73-105 (2012) doi:10.1146/annurev-arplant-042811-105439
  Tzin V and Galili G. The Biosynthetic Pathways for Shikimate and Aromatic Amino Acids in Arabidopsis thaliana. Arabidopsis Book 8:e0132 (2010) doi:10.1199/tab.0132
